Protein kinase D1, a new molecular player in VEGF signaling and angiogenesis
Protein kinase D1, a new molecular player in VEGF signaling and angiogenesis. Chang Hoon Ha, et al. Mol Cells. ;28(1):1-5. PMC4228936, F2

VEGF-activated PKD1 phosphorylates class IIa HDACs (HDAC 5 and 7) and induces those cytoplasmic accumulations in endothelial cells. Eventually, VEGF-induced PKD1 pathway is involved in VEGF-induced gene expressions, EC migration, tube formation and microvessel sprouting.

Possible Homo sapiens genes, matched automatically to the figure's text: PRKD1, PRKCI, PRKCZ, HDAC5, PRKCH, PRKCG, MEF2D, YWHAQ, PLCG2, KDR, PRKCA, PRKCE, PRKD3, VEGFA, HDAC7, PRKCD, PGF, PRKCQ, PRKCB, VEGFB, TUBE1, VEGFD, MEF2B, VEGFC, MEF2C, PLCG1, MEF2A
